Pathway: peptidoglycan recycling
Organism: Burkholderia pseudomallei (strain K96243)

Class: Cell wall biogenesis

Member: Anhydro-N-acetylmuramic acid kinase, gene anmK (BPSL2905), UniProt Q63QW9, EC 2.7.1.170
  1,6-anhydro-N-acetyl-beta-muramate + ATP + H2O = N-acetyl-D-muramate 6-phosphate + ADP + H(+) [RHEA:24952]
  Evidence for the pathway: by sequence model
